# GIT1-ARHGEF7-PAK1-PXN complex

Organism: Homo sapiens
Source: CORUM
Purification: coimmunoprecipitation
Reference: PMID 16944954

Subunits (4):
- PAK1 (p21 (RAC1) activated kinase 1): Serine/threonine-protein kinase PAK 1
- GIT1 (GIT ArfGAP 1): ARF GTPase-activating protein GIT1
- ARHGEF7 (Rho guanine nucleotide exchange factor 7): Rho guanine nucleotide exchange factor 7
- PXN (paxillin): Paxillin

Synonyms: PAK1-betaPIX-GIT1-paxillin complex; PAK1-ARHGEF7-GIT1-PXN complex
